Curated chemical-gene interactions, Comparative Toxicogenomics Database
Organism: Homo sapiens

Interactions in context:
- the compound inhibits the reaction [Particulate Matter results in increased secretion of AREG protein] (PMID 22820758)
- the compound inhibits the reaction [Particulate Matter results in increased secretion of CSF2 protein] (PMID 22581348)
- the compound inhibits the reaction [Particulate Matter results in increased expression of MUC5AC mRNA] (PMID 22820758)
- the compound inhibits the reaction [Zoledronic Acid results in decreased expression of TNFSF11 protein] (PMID 14753746)

Compound: TAPI-2 (MeSH C099410)
